MNXR120420: butanoyl-CoA:NAD+, ferredoxin oxidoreductase

Reaction: 2 NADH (MNXM10) + (2E)-butenoyl-CoA (MNXM1363936) + 2 an oxidized ferredoxin [iron-sulfur] cluster (MNXM178) = butanoyl-CoA (MNXM1104300) + 2 a reduced ferredoxin [iron-sulfur] cluster (MNXM169) + 2 NAD(+) (MNXM8)
Mass and charge balanced.
Compounds:
- NADH (MNXM10; chebi:57945), C21H27N7O14P2, charge -2, SMILES NC(=O)C1=CN([C@@H]2O[C@H](COP(=O)([O-])OP(=O)([O-])OC[C@H]3O[C@@H](N4C=NC5=C4N=CN=C5N)[C@H](O)[C@@H]3O)[C@@H](O)[C@H]2O)C=CC1
- (2E)-butenoyl-CoA (MNXM1363936; chebi:57332), C25H36N7O17P3S, charge -4, SMILES C/C=C/C(=O)SCCNC(=O)CCNC(=O)[C@H](O)C(C)(C)COP(=O)([O-])OP(=O)([O-])OC[C@H]1O[C@@H](N2C=NC3=C2N=CN=C3N)[C@H](O)[C@@H]1OP(=O)([O-])[O-]
- an oxidized ferredoxin [iron-sulfur] cluster (MNXM178; metacycM:Oxidized-ferredoxins), Fe2S2*8, charge 2, SMILES [*][*][Fe+3]1([*][*])[S-2][Fe+3]([*][*])([*][*])[S-2]1
- butanoyl-CoA (MNXM1104300; chebi:57371), C25H38N7O17P3S, charge -4, SMILES CCCC(=O)SCCNC(=O)CCNC(=O)[C@H](O)C(C)(C)COP(=O)([O-])OP(=O)([O-])OC[C@H]1O[C@@H](N2C=NC3=C2N=CN=C3N)[C@H](O)[C@@H]1OP(=O)([O-])[O-]
- a reduced ferredoxin [iron-sulfur] cluster (MNXM169; metacycM:Reduced-ferredoxins), Fe2S2*8, charge 1, SMILES [*][*][Fe+2]1([*][*])[S-2][Fe+3]([*][*])([*][*])[S-2]1
- NAD(+) (MNXM8; chebi:57540), C21H26N7O14P2, charge -1, SMILES NC(=O)C1=CC=C[N+]([C@@H]2O[C@H](COP(=O)([O-])OP(=O)([O-])OC[C@H]3O[C@@H](N4C=NC5=C4N=CN=C5N)[C@H](O)[C@@H]3O)[C@@H](O)[C@H]2O)=C1
EC numbers: 1.3.1.109 (butanoyl-CoA dehydrogenase complex (NAD(+), ferredoxin))

The same reaction in each source database:
- KEGG R11675 (butanoyl-CoA:NAD+, ferredoxin oxidoreductase): Butanoyl-CoA + 2 NAD+ + 2 Reduced ferredoxin <=> Crotonoyl-CoA + 2 NADH + 2 Oxidized ferredoxin
- MetaCyc RXN-16834: butanoyl-CoA + 2 NAD+ + 2 a reduced ferredoxin [iron-sulfur] cluster <= crotonyl-CoA + 2 NADH + 2 an oxidized ferredoxin [iron-sulfur] cluster
